# Canavan Disease (SMP0000175, PW000093)

Organism: Homo sapiens
Category: Metabolite Pathway / Disease

## Description
Canavan Disease (Canavan-Van Bogaert-Bertrand Disease; Aminoacylase 2 Deficiency; Spongy Degeneration of the Central Nervous System; Aspartoacylase Deficiency; ASP Deficiency; ACY2 Deficiency; ASPA) is a rare autosomal recessive disease caused by a defect in the ASPA gene which codes for aspartoacylase. A deficiency in this enzyme results in accumulation of N-Acetyl-L-aspartic acid in plasma, spinal fluid, and urine. Symptoms, which present at birth, include myclonus, irritability, hypotonia, motor retardation, and poor head control. The neurological complications are due to demyelination of neurons and leukodystrophy. Premature death often results, though lithium citrate can be used as a treatment.

## Reactions
1. Transport: D-Aspartic acid [Peroxisome] => D-Aspartic acid [Cytoplasm]
2. Oxygen + Water + D-Aspartic acid <=> Ammonia + Hydrogen peroxide + Oxalacetic acid; catalysed by D-aspartate oxidase (DDO); EC 1.4.3.1; in Peroxisome
3. Transport: Oxalacetic acid [Lysosome] => Oxalacetic acid [Cytoplasm]
4. Transport: Oxalacetic acid [Peroxisome] => Oxalacetic acid [Cytoplasm]
5. Water + N-Acetyl-L-aspartic acid <=> L-Aspartic acid + Acetic acid; catalysed by Aspartoacylase (ASPA); EC 3.5.1.15; in Cytoplasm
6. Transport: L-Aspartic acid [Lysosome] => L-Aspartic acid [Cytoplasm]
7. Water + Oxygen + L-Aspartic acid <=> Oxalacetic acid + Hydrogen peroxide + Ammonia; catalysed by L-amino-acid oxidase (IL4I1); EC 1.4.3.2; in Lysosome
8. L-Aspartic acid + Carbamoyl phosphate <=> Phosphate + Ureidosuccinic acid; catalysed by CAD protein (CAD); in Cytoplasm
9. L-Aspartic acid + Inosinic acid + Guanosine triphosphate <=> Adenylsuccinic acid + Phosphate + Guanosine diphosphate; catalysed by Adenylosuccinate synthetase isozyme 1 (ADSS1); EC 6.3.4.4; in Cytoplasm
10. Adenylsuccinic acid <=> Fumaric acid + Adenosine monophosphate; catalysed by Adenylosuccinate lyase (ADSL); EC 4.3.2.2; in Cytoplasm
11. L-Aspartic acid + Adenosine triphosphate + tRNA(Asp) <=> Adenosine monophosphate + L-Aspartyl-tRNA(Asp) + Pyrophosphate; catalysed by Aspartate--tRNA ligase, cytoplasmic (DARS1); EC 6.1.1.12; in Cytoplasm
12. L-Aspartic acid + Citrulline + Adenosine triphosphate => Adenosine monophosphate + Argininosuccinic acid + Pyrophosphate; catalysed by Argininosuccinate synthase (ASS1); EC 6.3.4.5; in Cytoplasm
13. 2 Argininosuccinic acid => Fumaric acid + L-Arginine; catalysed by Argininosuccinate lyase (ASL); EC 4.3.2.1; in Cytoplasm
14. L-Aspartic acid + Water + Adenosine triphosphate + L-Glutamine <=> Adenosine monophosphate + L-Glutamic acid + L-Asparagine + Pyrophosphate; catalysed by Asparagine synthetase [glutamine-hydrolyzing] (ASNS); EC 6.3.5.4; in Cytoplasm
15. Adenosine triphosphate + L-Asparagine + tRNA(Asn) <=> Adenosine monophosphate + L-Asparaginyl-tRNA(Asn) + Pyrophosphate; catalysed by Asparagine--tRNA ligase, cytoplasmic (NARS1); EC 6.1.1.22; in Cytoplasm
16. L-Asparagine + Water => Ammonia + L-Aspartic acid; catalysed by Isoaspartyl peptidase/L-asparaginase (ASRGL1); in Lysosome
17. L-Aspartic acid => Carbon dioxide + β-Alanine; catalysed by Glutamate decarboxylase 1 (GAD1); EC 4.1.1.15; in Cytoplasm
18. Transport: β-Alanine [Mitochondrial Matrix] => β-Alanine [Cytoplasm]
19. Oxoglutaric acid + β-Alanine => L-Glutamic acid + Malonic semialdehyde; catalysed by 4-aminobutyrate aminotransferase, mitochondrial (ABAT); in Mitochondrion

## Linked pathways
Histidine Metabolism (SMP0000044) via L-Aspartic acid; Nicotinate and Nicotinamide Metabolism (SMP0000048) via L-Aspartic acid; Pyrimidine Metabolism (SMP0000046) via β-Alanine; Urea Cycle (SMP0000059) via L-Aspartic acid, Citrulline; beta-Alanine Metabolism (SMP0000007) via L-Aspartic acid; Glycine and Serine Metabolism (SMP0000004) via L-Aspartic acid; Arginine and Proline Metabolism (SMP0000020) via L-Aspartic acid; Pantothenate and CoA Biosynthesis (SMP0000027) via β-Alanine

## Proteins
D-aspartate oxidase (DDO, Q99489); 4-aminobutyrate aminotransferase, mitochondrial (ABAT, P80404); Glutamate decarboxylase 1 (GAD1, Q99259); Argininosuccinate lyase (ASL, P04424); Asparagine synthetase [glutamine-hydrolyzing] (ASNS, P08243); Adenylosuccinate lyase (ADSL, P30566); Asparagine--tRNA ligase, cytoplasmic (NARS1, O43776); Aspartate--tRNA ligase, cytoplasmic (DARS1, P14868); Argininosuccinate synthase (ASS1, P00966); Aspartoacylase (ASPA, P45381); Adenylosuccinate synthetase isozyme 1 (ADSS1, Q8N142); L-amino-acid oxidase (IL4I1, Q96RQ9); CAD protein (CAD, P27708); Isoaspartyl peptidase/L-asparaginase (ASRGL1, Q7L266)

## Metabolites
Acetic acid; Adenosine monophosphate; Adenosine triphosphate; Adenylsuccinic acid; Ammonia; Argininosuccinic acid; Carbamoyl phosphate; Carbon dioxide; Citrulline; D-Aspartic acid; Fumaric acid; Guanosine diphosphate; Guanosine triphosphate; Hydrogen peroxide; Inosinic acid; L-Arginine; L-Asparagine; L-Aspartic acid; L-Glutamic acid; L-Glutamine; Malonic semialdehyde; N-Acetyl-L-aspartic acid; Oxalacetic acid; Oxoglutaric acid; Oxygen; Phosphate; Pyrophosphate; Ureidosuccinic acid; Water; β-Alanine

## References
PMID 2512436, PMID 7668285, PMID 18070137, PMID 8023850, PMID 28613566, PMID 10894262, PMID 26232224, PMID 25628363, PMID 24121043, PMID 26146495, PMID 2886907, PMID 2565875, PMID 14702039, PMID 9421509, PMID 9801298, PMID 6194510, PMID 6321498